MAK31 (SGD:S000000614)
GO-CAM causal activity model. Organism: Saccharomyces cerevisiae S288C.

Annotated activities:
- MAK31 acts in N-terminal protein amino acid acetylation [PMID 11274203]
Other statements:
- MAK31 (contributes to protein-N-terminal amino-acid acetyltransferase activity) [PMID 11274203]
- MAK31 (part of NatC complex) [PMID 10504710]